Curated chemical-gene interactions, Comparative Toxicogenomics Database
Organism: Gallus gallus

The compound results in decreased expression of mRNA:
- ACSL5, CYP7B1, DDB2, ECE1, FGA, FGF19, G6PC, LEAP2, OGG1, PDK4, SLCO1A2, THRSP, TTR (PMID 30652482)
- FTH1, GPX4 (PMID 36228718)

The compound results in increased expression of mRNA:
- ACSL4, IL1B, IL6, LOX, MFN1, MFN2, PTGS2, REL, TFRC (PMID 36228718)
- GADD45A, NR5A2, SULT1B1, TP53 (PMID 30652482)

The compound results in increased expression of protein:
- ACSL4, IL1B, IL6, PTGS2 (PMID 36228718)

The compound results in decreased expression of protein:
- GPX4 (PMID 36228718)

Effects on cell and tissue processes:
- [the compound affects iron ion homeostasis] which results in increased abundance of Iron, in Liver (PMID 36228718)
- the compound results in increased negative regulation of ATP biosynthetic process, in Chick Embryo, Hepatocytes, Cells, Cultured (PMID 30652482)
- the compound results in increased negative regulation of multicellular organism growth (PMID 36228718)
- the compound results in increased negative regulation of superoxide dismutase activity, in Liver (PMID 36228718)
- the compound results in increased positive regulation of ferroptosis, in Liver (PMID 36228718)
- the compound results in increased positive regulation of response to oxidative stress, in Liver (PMID 36228718)

Compound: 2-ethylhexyldiphenylphosphate (MeSH C018535)
